RHEA:23044: N,N-dihydroxy-L-tyrosine + H(+) = (E)-4-hydroxyphenylacetaldehyde oxime + CO2 + H2O

Left side:
- N,N-dihydroxy-L-tyrosine [N,N-dihydroxy-L-tyrosinate]: CHEBI:57270; formula C9H10NO5, charge -1; SMILES O=C([O-])[C@H](Cc1ccc(O)cc1)N(O)O
- H(+) [hydron]: CHEBI:15378; formula H, charge 1; SMILES [H+]
Right side:
- (E)-4-hydroxyphenylacetaldehyde oxime [(E)-(4-hydroxyphenyl)acetaldehyde oxime]: CHEBI:15666; formula C8H9NO2, charge 0; SMILES O/N=C/Cc1ccc(O)cc1
- CO2 [carbon dioxide]: CHEBI:16526; formula CO2, charge 0; SMILES O=C=O
- H2O [water]: CHEBI:15377; formula H2O, charge 0; SMILES O
Reaction SMILES (left to right): O=C([O-])[C@H](CC1=CC=C(O)C=C1)N(O)O.[H+]>>[H]/C(CC1=CC=C(O)C=C1)=N\O.O=C=O.[H]O[H]
Status: approved, chemically balanced.
Cross-references: MetaCyc RXN-7749; KEGG R07190
Comment: RHEA:23044 part of RHEA:32311

Enzymes curated in Swiss-Prot (1 proteins, 1 organisms):
- Sorghum bicolor (Sorghum) (Sorghum vulgare): CYP79A1, Tyrosine N-monooxygenase (Q43135; physiological direction left-to-right; experimental; PMID:7876084)

Literature: PMID:15665094, PMID:2250015, PMID:26361733
